Reaction: H2O + N-Acetyl-Lys-p-nitrophenylalanyl-Ala-Ala-amide <-> N-Acetyl-L-lysine + p-Nitrophenylalanyl-Ala-Ala-amide (SABIO-RK)

Penicillium janthinellum: penicillopepsin (EC 3.4.23.20).
  N-Acetyl-Lys-p-nitrophenylalanyl-Ala-Ala-amide + H2O => p-Nitrophenylalanyl-Ala-Ala-amide + N-Acetyl-L-lysine; rate law Michaelis-Menten; recombinant; pH 5, 24.95 °C; concentration(unknown compound) 0.0005 to 0.3 mg/ml, Km(N-Acetyl-Lys-p-nitrophenylalanyl-Ala-Ala-amide) 0.00021 M, kcat 0.29 s^-1
Penicillium janthinellum: penicillopepsin (EC 3.4.23.20), pepA (P78735). Source: Penicillopepsin-JT2, a recombinant enzyme from Penicillium janthinellum and the contribution of a hydrogen bond in subsite S3 to k(cat) (PMID 10850809).
  H2O + N-Acetyl-Lys-p-nitrophenylalanyl-Ala-Ala-amide => p-Nitrophenylalanyl-Ala-Ala-amide + N-Acetyl-L-lysine
  values for wildtype, pH 5.0, 24.95 °C: Km(N-Acetyl-Lys-p-nitrophenylalanyl-Ala-Ala-amide) 0.00021 M, kcat(N-Acetyl-Lys-p-nitrophenylalanyl-Ala-Ala-amide) 0.29 s^-1
  values for mutant T219S, pH 5.0, 24.95 °C: Km(N-Acetyl-Lys-p-nitrophenylalanyl-Ala-Ala-amide) 0.0006 M, kcat(N-Acetyl-Lys-p-nitrophenylalanyl-Ala-Ala-amide) 0.33 s^-1
  values for mutant T219V, pH 5.0, 24.95 °C: Km(N-Acetyl-Lys-p-nitrophenylalanyl-Ala-Ala-amide) 0.00055 M, kcat(N-Acetyl-Lys-p-nitrophenylalanyl-Ala-Ala-amide) 0.17 s^-1
  values for mutant T219G, pH 5.0, 24.95 °C: Km(N-Acetyl-Lys-p-nitrophenylalanyl-Ala-Ala-amide) 0.0006 M, kcat(N-Acetyl-Lys-p-nitrophenylalanyl-Ala-Ala-amide) 0.43 s^-1
  values for mutant T219A, pH 5.0, 24.95 °C: Km(N-Acetyl-Lys-p-nitrophenylalanyl-Ala-Ala-amide) 0.00077 M, kcat(N-Acetyl-Lys-p-nitrophenylalanyl-Ala-Ala-amide) 0.12 s^-1